Increase, RBC congestion in liver
Key event 246, AOP-Wiki

Level of organisation: Organ
Organ: liver
Component: object erythrocyte (CL:0000232), action increased
Component: process liver vascular congestion (MP:0010019), action increased
Upstream events: Damaging, Red blood cells; hemolysis
Downstream events: N/A, Methemoglobinemia, decreased hemoglobin, hematocrit, red blood cell number

Part of:
- Oxidation of iron in hemoglobin leading to hematotoxicity (AOP 31, as key event)